Caption: (A) In normal airways, CFTR and ENaC coexist in the apical plasma membrane of airway epithelial cells with CaCC, outwardly rectifying Cl– channel (ORCC), and Cl– channel 2 (CLC2). Basolateral Na+/K+-ATPase pumps provide the driving force for active transport, and the Na+K+2Cl– cotransporter assists in moving Cl– across the basolateral membrane. Active Cl– secretion via CFTR (baseline unstimulated and agonist activated) tempers ENaC-mediated Na+ reabsorption. The combination of Cl– secretion and reduced Na+ reabsorption favors a healthy ion composition and depth of airway surface liquid, enabling effective ciliary beat–driven mucociliary clearance. Mucus is secreted from submucosal glands and is propelled by cilia and cough in a proximal direction. (B) In CF airways, CFTR is absent or dysfunctional and ENaC is no longer regulated, leading to hyperabsorption of Na+ and an increased driving force for fluid reabsorption. The airway surface liquid depth is reduced, the submucosal glands are hypertrophied, excessive mucus is secreted, and mucociliary clearance becomes impaired. In both CF and non-CF airway epithelial cells, P2Y2 receptors coexist in the apical membrane and are stimulated by ATP or other purinergic agonists to initiate increased intracellular Ca2+. Ca2+signaling stimulates Cl– secretion through the CaCC pathway. In this issue of the JCI, Coakley et al. () show that 17β-estradiol intersects with this pathway. Higher 17β-estradiol levels are sensed through estrogen receptors, and the authors show that Ca2+-activated Cl– secretion is decreased in women with CF at times when 17β-estradiol levels are high. The net result in CF is a worsening degree of airway surface dehydration and decreased mucociliary clearance.
Paper: Cystic fibrosis and estrogens: a perfect storm. Pamela L. Zeitlin. J Clin Invest. 2008 Dec 1;118(12):3841-3844. PMC2582937, Figure 1
Pathway figure: Cystic fibrosis and estrogens: a perfect storm
